Organism: Homo sapiens
Source: PhosphoSitePlus regulatory sites

Modified sites with a known effect (3):
- S19 phosphorylation: QRVQAMKsPDHNGED | function: enzymatic activity, inhibited | process: cell motility, induced | note: selectively decreased its activity toward the human epidermal growth factor receptor (HER)-2 pY(1196) site | PMID 28842430
- S39 phosphorylation: FMRLRRLsTKYRTEK | function: molecular association, regulation; enzymatic activity, inhibited; activity, inhibited | protein binding: HER2 (disrupted) | PMID 28842430; 7520867
- S571 phosphorylation: KTVSLTPsPTTQVET | function: molecular association, regulation; phosphorylation | process: carcinogenesis, induced; cell motility, induced; cell adhesion, inhibited | protein binding: FAK (induced); PIN1 (induced) | note: induces dephosphorylation of FAK | PMID 21876001

Protein: PTPN12 (protein tyrosine phosphatase non-receptor type 12)
Protein type: EC 3.1.3.48; Motility/polarity/chemotaxis; PHOSPHATASE; Protein phosphatase, tyrosine (non-receptor)
UniProt: Q05209
